Organism: Escherichia coli O45:K1 (strain S88 / ExPEC)

Sub-pathway: CTP from UDP
Step 2 of 2: CTP synthase, gene pyrG (ECS88_3048), UniProt B7MLA1, EC 6.3.4.2
  UTP + L-glutamine + ATP + H2O = CTP + L-glutamate + ADP + phosphate + 2 H(+) [RHEA:26426]
  L-glutamine + H2O = L-glutamate + NH4(+) [RHEA:15889]
  UTP + NH4(+) + ATP = CTP + ADP + phosphate + 2 H(+) [RHEA:16597]
  Regulation: Allosterically activated by GTP, when glutamine is the substrate; GTP has no effect on the reaction when ammonia is the substrate. The allosteric effector GTP functions by stabilizing the protein conformation that binds the tetrahedral intermediate(s) formed during glutamine hydrolysis. Inhibited by the product CTP, via allosteric rather than competitive inhibition.
  Evidence for the pathway: by sequence model

Pathway: CTP biosynthesis via de novo pathway (pyrimidine metabolism) in Escherichia coli O45:K1 (strain S88 / ExPEC).
